ent-cassa-12,15-diene-2,3alpha-ol-11-keto (cpd28866) in ModelSEED biochemistry

formula C20H30O3, charge 0, mass 318.455

Synonyms: ent-cassadiene-2,3alpha-ol-11-keto

Formed in:
- ent-cassa-12,15-diene-3alpha-ol-11-keto <=> ent-cassa-12,15-diene-2,3alpha-ol-11-keto (rxn28859)
Consumed in:
- ent-cassa-12,15-diene-2,3alpha-ol-11-keto <=> 2 H+ + phytocassane A (rxn28855)
- ent-cassa-12,15-diene-2,3alpha-ol-11-keto <=> 2 H+ + phytocassane D (rxn28856)
- ent-cassa-12,15-diene-2,3alpha-ol-11-keto <=> phytocassane B (rxn28857)